MNXR135303: Acetyl-CoA:alpha-tubulin-L-lysine N(epsilon)-acetyltransferase

Reaction: acetyl-CoA (MNXM1104266) + alpha-Tubulin L-lysine (MNXM166991) = alpha-Tubulin N6-acetyl-L-lysine (MNXM166992) + H(+) (MNXM1) + CoA (MNXM727276)
Mass and charge balanced.
Compounds:
- acetyl-CoA (MNXM1104266; chebi:57288), C23H34N7O17P3S, charge -4, SMILES CC(=O)SCCNC(=O)CCNC(=O)[C@H](O)C(C)(C)COP(=O)([O-])OP(=O)([O-])OC[C@H]1O[C@@H](N2C=NC3=C2N=CN=C3N)[C@H](O)[C@@H]1OP(=O)([O-])[O-]
- alpha-Tubulin L-lysine (MNXM166991; seedM:cpd12294), C7H14N3O2*2, charge 1, SMILES [*]NC(=O)[C@H](CCCC[NH3+])NC([*])=O
- alpha-Tubulin N6-acetyl-L-lysine (MNXM166992; seedM:cpd12477), C9H15N3O3*2, charge 0, SMILES [*]NC(=O)[C@H](CCCCNC(C)=O)NC([*])=O
- H(+) (MNXM1; mnx:PROTON), H, charge 1, SMILES [H+]
- CoA (MNXM727276; chebi:57287), C21H32N7O16P3S, charge -4, SMILES CC(C)(COP(=O)([O-])OP(=O)([O-])OC[C@H]1O[C@@H](N2C=NC3=C2N=CN=C3N)[C@H](O)[C@@H]1OP(=O)([O-])[O-])[C@@H](O)C(=O)NCCC(=O)NCCS
EC numbers: 2.3.1.108 (alpha-tubulin N-acetyltransferase)

The same reaction in each source database:
- ModelSEED rxn06616 (Acetyl-CoA:alpha-tubulin-L-lysine N(epsilon)-acetyltransferase; R04192): Acetyl-CoA + alpha-Tubulin L-lysine = CoA + H+ + alpha-Tubulin N6-acetyl-L-lysine
